indole-3-carbinol
Bos taurus, Comparative Toxicogenomics Database, MeSH C016517

Indole-3-carbinol results in decreased activity of protein:
- CAT (PMID 16079130)
